Streptolydigin biosynthetic gene cluster (DoBISCUIT) (part 1 of 2)

Organism: Streptomyces lydicus; strain NRRL 2433 (=NBRC 13058)

Genes, in cluster order
- Strply_00010 (FN433113 1-438, +): putative glycerophosphodiester phosphodiesterase(fragment). 5.1 general function
- Strply_00020 (FN433113 808-1194, +): hypothetical protein. 5.4 hypothetical protein
  note: ORF2
  PMID 19875077: Deciphering biosynthesis of the RNA polymerase inhibitor streptolydigin and generation of glycosylated derivatives. (Chem Biol. , 2009) Curator's comment: streptolydigin生合成gene clusterの報告。 Orf2は、Q82N09(SAV1494),Q9K3Q6(SCO1092)と相同性を示すことからこれらと同様の機能を果たすと示唆している。いずれもhypothetical protein。 streptolydigin生合成領域を特定するために、orf2から上流および orf3から下流領域の不活化株を作製。いずれも streotolydiginの生産量が変化しなかった(data not shown)ことから、Orf2から上流およびOrf3から下流領域は streptolydiginの生合成には関与していないと考察している。 この領域は、一次代謝やhousekeepingに関与しているのだろうと推測している。 本ORFは機能解析実験はされていない。
- slgR2 (Strply_00030, FN433113 1429-4260, +): LuxR family transcriptional regulator. 4.1 transcriptional regulator
  PMID 19875077: Deciphering biosynthesis of the RNA polymerase inhibitor streptolydigin and generation of glycosylated derivatives. (Chem Biol. , 2009) PMID 22820841: Three pathway-specific regulators control streptolydigin biosynthesis in Streptomyces lydicus. (Microbiology. , 2012) Curator's comment: [PMID:19875077] streptolydigin生合成gene clusterの報告。 このORFについて機能実験はされていないが、相同性とモチーフ構成より機能付けされている。 [PMID:22820841] 3つのreguratory proteinの機能解析報告。 slgR1 TetR transcriptional regulator families slgR2 LuxR transcriptional regulator families <-this ORF slgY ATP/GTP-binding proteins of DNA and RNA helicase superfamily I slgR1 or slgR2を不活化するとstreptolydiginを産生出来ないので、SlgR1 と SlgR2はpathway-specific positive regulatorである。 slgR2の発現はSlgYにより制御をうける。 SlgR2はstreptolydigin bicyclic ketal moietyの形成に関与するregulator slgR1や3-methylaspartateの取り込みとプロセッシングを行う構造遺伝子の発現を制御する。 Related Reference ACC Q9S0N8 NITE Aver_00010 PmId PMID 10449723: Organization of the biosynthetic gene cluster for the polyketide anthelmintic macrolide avermectin in Streptomyces avermitilis. (Proc Natl Acad Sci U S A. , 1999) PMID 19148632: Characterization of a regulatory gene, aveR, for the biosynthesis of avermectin in Streptomyces avermitilis. (Appl Microbiol Biotechnol. , 2009) PMID 20012992: The pathway-specific regulator AveR from Streptomyces avermitilis positively regulates avermectin production while it negatively affects oligomycin biosynthesis. (Mol Genet Genomics. , 2010) Curator's comment: BLAST id37% Streptomyces avermitili
- slgN2 (Strply_00040, FN433113 6441-4318, -): non-ribosomal peptide synthetase. 3-methylaspartate; 1.2 NRPS
  modules and substrates: 8
  domain order (lower case is inactive): C - A - PCP
  PMID 19875077: Deciphering biosynthesis of the RNA polymerase inhibitor streptolydigin and generation of glycosylated derivatives. (Chem Biol. , 2009) PMID 22569159: Novel compounds produced by Streptomyces lydicus NRRL 2433 engineered mutants altered in the biosynthesis of streptolydigin. (J Antibiot (Tokyo). , 2012) Curator's comment: [PMID:19875077] streptolydigin生合成gene clusterの報告。 slgN2: NRPS domains C, A, T 本ORF上流の挿入変異株の解析より、本ORFはstreptolydigin生産に関与する領域であることが示されている。 このORFについて機能実験はされていない。 クラスター内、NRPSと予測されるORFは2つ(SlgN1,SlgN2)。 A domainの構成モチーフに関して、slgN2は大半のmotifが欠けており、slgN1は大半を保存しているが基質結合ポケットに関与するモチーフが欠けている。 SlgN1とSlgN2でA domainの構成モチーフがすべて揃うことから、両者の共同作用によりbeta-methylaspartic acidの導入を行っていると考えている。 [PMID:22569159] slgN1, slgN2 ,slgL欠損株作製、どの株からもstreptolydiginの生産はみらず、tetrameric acid生合成が抑制された。 欠損株への各遺伝子導入によるstreptolydigin生合成のrestoreも確認している。 また、欠損株においてstreptolydigin中間体が見られなかったことから、SlgN1, SlgN2, SlgLはstreptolydigin生合成に関与する遺伝子であるとしている。 SlgN1,SlgN2,SlgLでA domainの構成モチーフが揃うことから、これら3つのORFが複合体を形成しNRPSへの基質(beta-methylaspartic acid)の導入を行っていると予想している。 Related Reference ACC Q30CS3 NITE Alip_00120 PmId PMID 16723573: Biosynthetic gene cluster for the polyenoyltetramic acid alpha-lipomycin. (Antimicrob Agents Chemother. , 2006) Curator's comment: alpha-lipomycin生合成遺伝子_lipNrps lipNrpsの挿入破壊株を作成し、この変異株ではlipomycinが生産されないことを確認している。 →LipNrpsはlipomycin生産に必須の遺伝子。 また、lipomycinの構造からLipNrpsの基質としてglutamic acidを予想している。
- slgL (Strply_00050, FN433113 7337-6495, -): cyclase. tetramic acid moiety; 3.4 other modification
  PMID 19875077: Deciphering biosynthesis of the RNA polymerase inhibitor streptolydigin and generation of glycosylated derivatives. (Chem Biol. , 2009) PMID 22569159: Novel compounds produced by Streptomyces lydicus NRRL 2433 engineered mutants altered in the biosynthesis of streptolydigin. (J Antibiot (Tokyo). , 2012) PMID 25621700: Discovery of a new family of Dieckmann cyclases essential to tetramic acid and pyridone-based natural products biosynthesis. (Org Lett. , 2015) Curator's comment: [PMID:19875077] streptolydigin生合成gene clusterの報告。 slgL: Unknown 上流ORFの挿入変異株の解析より、本ORFはstreptolydigin生産に関与する領域(PKS-NRPS system)に含まれることが示されている。 このORFについて機能解析はされていない。 --- [PMID:22569159] slgN1, slgN2, slgL, slgO2遺伝子の配列解析及び欠損株を作製している。 いずれの欠損株からもstreptolydiginの生産はみられなかった。 欠損株への各遺伝子導入によるstreptolydigin生合成のrestoreも確認している。 また、中間体や誘導体の形成から、これらのORFはstreptolydigin生合成に関与する遺伝子であると示した。 また、配列解析によりSlgLは A4 adenylation core motifを保存しているためadenylation prossesに関与しているかもしれないと予測している。 A4 motif[FDxS] =>this ORF[FDPS] SlgN1のA4 motifに相当する配列は [WDAF] SlgN2のA4 motifに相当する配列は [FVAS] SlgN1,SlgN2,SlgLでA domainの構成モチーフが揃うことから、これら3つのORFが複合体を形成しNRPSへの基質(beta-methylaspartic acid)の導入を行っていると予想している。 --- [PMID: 25621700] 遺伝子不活化と相補、合成類似物とのin vitro生化学アッセイ、点変異、系統樹解析から、TrdC, SlgL, LipX2, KirHI, FacHI が二次代謝の際にテトラミン酸とピリドンの部分の骨格形成を触媒するDieckmann cyclasesの新規familyであると導いている。主に実験に使用されているのはTrdCである。 slgL不活化mutantを作成し、相補での確認をしている。クローニングしたSlgLを用いて合成類似物とのin vitro生化学アッセイもしている。 Related Reference ACC F1DI35 PmId PMID 25621700: Discovery of a new fam
- slgM (Strply_00060, FN433113 8672-7392, -): putative methyltransferase. 3.2 modification methylation
  PMID 19875077: Deciphering biosynthesis of the RNA polymerase inhibitor streptolydigin and generation of glycosylated derivatives. (Chem Biol. , 2009) PMID 21398531: Biosynthesis of the RNA polymerase inhibitor streptolydigin in Streptomyces lydicus: tailoring modification of 3-methyl-aspartate. (J Bacteriol. , 2011) Curator's comment: [PMID:19875077] streptolydigin生合成gene clusterの報告。 上流ORFの挿入変異株の解析より、本ORFはstreptolydigin生産に関与する領域(PKS-NRPS system)に含まれることが示されている。 SlgMは、SAM-dependent methyltransferasesのドメインを持つグループに属する。 相同性よりmethyltransferasesと予測している。 Dimetyl-streptolydiginone ->streptolydiginone への反応に関与しているとしている。 [PMID:21395831] tailoring modificationに関与するslgMの欠損株作製。 mutant株へのslgMの挿入でstreptolydigin生合成能が回復したことをみている。 また、slgM過剰発現株ではstreptolydigin生合成能が増加したことを確認している。 欠損株ではstreptolydigineおよび他の誘導体も検出されなかった(data not shown)ことから、SlgMのメチル化はすでに形成されたpolyketide骨格へのamino acid-NRPSの縮合を要求すると考察している。 SlgMの基質は、demethyl-streptolydiginoneではなく3-methyl-asparagine-NRPSが提案されている。 これにより生産される化合物に基づいて生合成経路の改変を提案もしている。
- slgS7 (Strply_00070, FN433113 9423-8767, -): putative NDP-hexose epimerase. L-rhodinose; 2.3 modification addition of sugar moiety; EC 5.1.3.-
  PMID 19875077: Deciphering biosynthesis of the RNA polymerase inhibitor streptolydigin and generation of glycosylated derivatives. (Chem Biol. , 2009) Curator's comment: streptolydigin生合成gene clusterの報告。 上流ORFの挿入変異株の解析より、本ORFはstreptolydigin生産に関与する領域(PKS-NRPS system)に含まれることが示されている。 slgS7はdTDP-sugar-isomerases (Pfam00908)を持つORF。 D体→L体への異性化を触媒する5- or 3,5-epimerasesとして提案されている。 本ORFの機能解析はしていない。 streptolydigin誘導体を検出するためL-rhodinose biosynthesisに関与するslg3からslg7までの遺伝子同時欠損株(SLM7H13)を作製。 検出された2つの化合物(streptolydiginone,demethyl-streptolydiginone)の産生は、糖鎖形成の前にエポキシ化とメチル化が起こることを示した。 slg3-slg7を含むプラスミドの挿入によりstreptolydigin生合成能の回復を確認している。 Related Reference ACC Q9L9E5 PmId PMID 16514445: Characterisation of Streptomyces spheroides NovW and revision of its functional assignment to a dTDP-6-deoxy-D-xylo-4-hexulose 3-epimerase. (Chem Commun (Camb). , 2006) Curator's comment: Streptomyces spheroides_novW abstract: vitroでのrecombinant Streptomyces spheroides NovWの特徴づけから、3,5-epimeraseではなく有意に3-epimerase活性のみを持つことが示唆される。
- slgS6 (Strply_00080, FN433113 10709-9405, -): putative pyridoxamine 5'-monophosphate-dependent NDP-hexose C-3 dehydratase. L-rhodinose; 2.3 modification addition of sugar moiety
  PMID 19875077: Deciphering biosynthesis of the RNA polymerase inhibitor streptolydigin and generation of glycosylated derivatives. (Chem Biol. , 2009) Curator's comment: streptolydigin生合成gene clusterの報告。 上流ORFの挿入変異株の解析より、本ORFはstreptolydigin生産に関与する領域(PKS-NRPS system)であることが示されている。 本ORFの機能解析はしていない。 streptolydigin誘導体を検出するためL-rhodinose biosynthesisに関与するslg3からslg7までの遺伝子同時欠損株(SLM7H13)を作製。 検出された2つの化合物(streptolydiginone,demethyl-streptolydiginone)の産生は、糖鎖形成の前にエポキシ化とメチル化が起こることを示した。 slg3-slg7を含むプラスミドの挿入によりstreptolydigin生合成能の回復を確認している。 Related Reference ACC Q9ALN8 NITE Spino_00050 PmId PMID 17076492: Characterization of SpnQ from the spinosyn biosynthetic pathway of Saccharopolyspora spinosa: mechanistic and evolutionary implications for C-3 deoxygenation in deoxysugar biosynthesis. (J Am Chem Soc. , 2006) PMID 18345667: In vitro characterization of the enzymes involved in TDP-D-forosamine biosynthesis in the spinosyn pathway of Saccharopolyspora spinosa. (J Am Chem Soc. , 2008) Curator's comment: Saccharopolyspora spinosa_spnQ probable NDP-hexose-3,4-dehydratase [PMID: 17076492] SpnQをクローニング、過剰発現、精製して、"ColD-like" conditions と "E1-like" conditionsの両方で触媒活性をテスト。 E3のような特異的reductaseを必要とせず、一般的なferredoxin/ferredoxin reductase またはflavodoxin/flavodoxin reductaseと効率的に働く。 -- [PMID: 18345667] dTDP-D-forosamine形成に関連する5つの酵素SpnO, N, Q, R, and Sの生化学的機能解明。 SpnQのsteady-state kinetic parameters、基質特異性を調査。
- slgS5 (Strply_00090, FN433113 11742-10720, -): putative NDP-hexose C-4 ketoreductase. L-rhodinose; 2.3 modification addition of sugar moiety
  PMID 19875077: Deciphering biosynthesis of the RNA polymerase inhibitor streptolydigin and generation of glycosylated derivatives. (Chem Biol. , 2009) Curator's comment: streptolydigin生合成gene clusterの報告。 上流ORFの挿入変異株の解析より、本ORFはstreptolydigin生産に関与する領域(PKS-NRPS system)であることが示されている。 本ORFの機能解析はしていない。 streptolydigin誘導体を検出するためL-rhodinose biosynthesisに関与するslg3からslg7までの遺伝子同時欠損株(SLM7H13)を作製。 検出された2つの化合物(streptolydiginone,demethyl-streptolydiginone)の産生は、糖鎖形成の前にエポキシ化とメチル化が起こることを示した。 slg3-slg7を含むプラスミドの挿入によりstreptolydigin生合成能の回復を確認している。 Related Reference ACC O33708 NITE Adria_00200 PmId PMID 9209071: Cloning and characterization of the Streptomyces peucetius dnmZUV genes encoding three enzymes required for biosynthesis of the daunorubicin precursor thymidine diphospho-L-daunosamine. (J Bacteriol. , 1997) PMID 10631513: A two-plasmid system for the glycosylation of polyketide antibiotics: bioconversion of epsilon-rhodomycinone to rhodomycin D. (Chem Biol. , 1999) PMID 9447597: Production of the antitumor drug epirubicin (4'-epidoxorubicin) and its precursor by a genetically engineered strain of Streptomyces peucetius. (Nat Biotechnol. , 1998) Curator's comment: Streptomyces peucetius subsp. caesius NDP-hexose C-4 ketoreductase(dnmV) daunosamine生合成遺伝子 [PMID: 9209071] dnmV: 4-keto基の還元 dnmV不活化mutant産物解析と相補による回復から、daunosamine生合成に関与することは確認されている。 dTDP-4-ketodeoxyhexulose ketoreductase機能の割り当ては配列解析に基づく。 [PMID: 10631513] 異種性ホストにおけるL-daunosamineの生合成と付着のための最少の情報は、dnmLMJVUTS genesによってコードされる。 dnmV とavrE
- slgS4 (Strply_00100, FN433113 12755-11739, -): putative NDP-hexose C-3 ketoreductase. L-rhodinose; 2.3 modification addition of sugar moiety
  PMID 19875077: Deciphering biosynthesis of the RNA polymerase inhibitor streptolydigin and generation of glycosylated derivatives. (Chem Biol. , 2009) Curator's comment: streptolydigin生合成gene clusterの報告。 上流ORFの挿入変異株の解析より、本ORFはstreptolydigin生産に関与する領域(PKS-NRPS system)であることが示されている。 本ORFの機能解析はしていない。 streptolydigin誘導体を検出するためL-rhodinose biosynthesisに関与するslg3からslg7までの遺伝子同時欠損株(SLM7H13)を作製。 検出された2つの化合物(streptolydiginone,demethyl-streptolydiginone)の産生は、糖鎖形成の前にエポキシ化とメチル化が起こることを示した。 slg3-slg7を含むプラスミドの挿入によりstreptolydigin生合成能の回復を確認している。 Related Reference ACC Q9ALN5 NITE Spino_00080 PmId PMID 18345667: In vitro characterization of the enzymes involved in TDP-D-forosamine biosynthesis in the spinosyn pathway of Saccharopolyspora spinosa. (J Am Chem Soc. , 2008) Curator's comment: Saccharopolyspora spinosa_dTDP-hexose 3-ketoreductase(spnN) PMID: 18345667 NAD(P)H-dependent dTDP-3,4-diketo-2,6-dideoxy-D-glucose 3-ketoreductase_SpnN dTDP-D-glucose, RfbB(dTDP-D-glucose→dTDP-4-keto-6-deoxy-D-glucose), TylX3(SpnNの1つ前の反応を担うSpnOのhomologue), SpnN, and NADPHをインキュベーションしてできた産物がdTDP-4-keto-2,6-dideoxy-D-glucoseであることをHPLC chromatogram、1H NMR spectrumなどで確認している。NADPHはNADHの2倍速く消費されるので、おそらくNADPH-dependentである。
- slgS3 (Strply_00110, FN433113 14104-12752, -): putative NDP-hexose 2,3-dehydratase. L-rhodinose; 2.3 modification addition of sugar moiety
  PMID 19875077: Deciphering biosynthesis of the RNA polymerase inhibitor streptolydigin and generation of glycosylated derivatives. (Chem Biol. , 2009) Curator's comment: streptolydigin生合成gene clusterの報告。 上流ORFの挿入変異株の解析より、本ORFはstreptolydigin生産に関与する領域(PKS-NRPS system)であることが示されている。 本ORFの機能解析はしていない。 streptolydigin誘導体を検出するためL-rhodinose biosynthesisに関与するslg3からslg7までの遺伝子同時欠損株(SLM7H13)を作製。 検出された2つの化合物(streptolydiginone,demethyl-streptolydiginone)の産生は、糖鎖形成の前にエポキシ化とメチル化が起こることを示した。 slg3-slg7を含むプラスミドの挿入によりstreptolydigin生合成能の回復を確認している。 Related Reference ACC Q9ZA32 NITE Grana_00210 PmId PMID 9831526: The granaticin biosynthetic gene cluster of Streptomyces violaceoruber Tu22: sequence analysis and expression in a heterologous host. (Chem Biol. , 1998) Curator's comment: ORF27: dTDP-4-keto-6-deoxyglucose-2,3-dehydratase -- [Pubmed登録なし]Mechanism of the 2-Deoxygenation Step in the Biosynthesis of the Deoxyhexose Moieties of the Antibiotics Granaticin and Oleandomycin. J. Am. Chem. Soc. 1999/abst gra-orf27 or Tu99-orf10 + dTDP-4-keto-6-deoxyglucose → dTDP + maltol 明らかに酵素反応は不安定な化合物を産生しており、たぶんdTDP-3,4-diketo-2,6-dideoxyglucoseまたはその2,3-enolで、dTDPの容易な除去を起こす。 Gra-orf26 + dTDP-4-keto-6-deoxyglucose + NAD(P)H → 反応なし Gra-orf26 + dTDP-4-keto-6-deoxyglucose + NAD(P)H + Gra-orf27 → dTDP-4-keto-2,6-dideoxyglucose Gra-orf27をTu99-orf10で、Gra-orf26をTu99-orf11で置き換えても同じ産物を得た。(Tu99 genesはoleandomycin生合成genes) NADPHがbetterな還元剤だが、NADHでも代わりできる。 Gra-orf27 または Tu99-orf10は、dTDP-4-keto-6-deoxyglucose 2,3-dehydratasesとし
- slgO2 (Strply_00120, FN433113 15342-14101, -): putative cytochrome P450. 3.3 modification reduction
  PMID 19875077: Deciphering biosynthesis of the RNA polymerase inhibitor streptolydigin and generation of glycosylated derivatives. (Chem Biol. , 2009) PMID 22569159: Novel compounds produced by Streptomyces lydicus NRRL 2433 engineered mutants altered in the biosynthesis of streptolydigin. (J Antibiot (Tokyo). , 2012) Curator's comment: [PMID:19875077] streptolydigin生合成gene clusterの報告。 上流ORFの挿入変異株の解析より、本ORFはstreptolydigin生産に関与する領域(PKS-NRPS system)であることが示されている。 SlgO1,SlgO2はcytochrome P450と相同性あり O2 binding site、及びC末にheme binding domainを保存している。 cytochrome P450によるepoxide groupの導入後、SlgMによるN-メチル化が起こると推測している。 本ORFの機能解析実験はされていない。 [PMID:22569159] SlgN1, SlgN2, SlgL, SlgO2遺伝子の欠損株を作製し、機能同定を行っている。 slgO2欠損株の培養抽出液をUPLCで検出(360nm)すると、streptolydiginや他の中間体のいずれも示さなかった。slgO2 geneの挿入でstreptolydigin生産は回復した。したがって、SlgO2はstreptolydigin生合成に関与する遺伝子だとしている。 slgO2欠損株において生産されたstreptolydigin analogの構造から、SlgO2はstreptolydiginの中で二環式ケタールの形成に関与していると考えられた。 また、TrdI,TamI(tetramic acid tirandamycin生合成においてoxidative modificationに関与するcytochromes P450)との相同性はSlgO1よりもSlgO2の方が低い。さらに、slgO2欠損株ではtrdI,tamI欠損株で生産されたようなoxidative modificationを欠いた中間体を生産しない。 以上より、SlgO2がstreptolydigin 二環式ケタール形成のための酸化的反応に関与し、SlgO1がstreptolydigin eposide moietyに関与すると推測している。 Related Reference ACC P33271 PmId PMID 1732208: Characterization of Saccharopolyspora erythraea cytochrome P-450 genes and enzymes, including 6-deoxyerythronolide B hydroxylase. (J Bacteriol. , 1992) Curator's comment: Saccharopolyspora erythraea_CYP107B1 Cytochrome P450 107B1(EC 1
- slgC2 (Strply_00130, FN433113 16193-15339, -): putative glycosidase. 5.1 general function
  PMID 19875077: Deciphering biosynthesis of the RNA polymerase inhibitor streptolydigin and generation of glycosylated derivatives. (Chem Biol. , 2009) PMID 22726958: Participation of putative glycoside hydrolases SlgC1 and SlgC2 in the biosynthesis of streptolydigin in Streptomyces lydicus. (Microb Biotechnol. , 2012) Curator's comment: [PMID:19875077] streptolydigin生合成gene clusterの報告。 glycosyl hydrolase familyに属するORF endo-1,3-beta-glucanasesと相同性を示すが、実験はされていない。 [PMID:22726958(abstractのみ)] SlgC1,SlgC2の機能解析の報告。 slgC1,slgC2の不活性株はそれぞれstreptolydigin生産に影響有り。 slgC1,slgC2の過剰発現株はそれぞれstreptolydigin生産増加した。したがってSlgC1,SlgC2はstreptolydigin生合成に関与する。 Related Reference ACC Q2V0H0 PmId PMID 16601914: Molecular identification of a novel beta-1,3-glucanase from alkaliphilic Nocardiopsis sp. strain F96. (Extremophiles. , 2006) Curator's comment: Nocardiopsis sp. F96 Beta-1,3-glucanase(bglF) この酵素はinsoluble beta-1,3-glucanを加水分解し、beta-1,3-glucanよりもbeta-1,3-1,4-glucanに対して最も高い活性を示したことから、BglFは一般的なbeta-1,3-glucanaseとしている。 また、mutant解析から、触媒残基はGlu123とGlu128であることを明らかにしている。
- slgG (Strply_00140, FN433113 16402-17577, +): putative glycosyltransferase. 2.3 modification addition of sugar moiety
  PMID 19875077: Deciphering biosynthesis of the RNA polymerase inhibitor streptolydigin and generation of glycosylated derivatives. (Chem Biol. , 2009) Curator's comment: streptolydigin生合成gene clusterの報告。 上流ORFの挿入変異株の解析より、本ORFはstreptolydigin生産に関与する領域(PKS-NRPS system)であることが示されている。 SlgGはstreptolydigin生合成の最終stepに関与し、 合成されたL-rhodinoseをaglyconにtransferするglycosyltransferaseだと推測している。 また、streptolydigin誘導体の解析から、2,3,6-trideoxyhexosesと2,6-dideoxyhexosesのD-,L-体両方を認識するL-rhodinosyl transferase SlgGのflexibilityがある程度あることを示した。 Related Reference ACC C4NCL8 PmId PMID 20418426: Formation and attachment of the deoxysugar moiety and assembly of the gene cluster for caprazamycin biosynthesis. (Appl Environ Microbiol. , 2010) Curator's comment: Blast 3rd, id39%, 1e-58 Streptomyces sp. MK730-62F2_cpz31 Rhamnosyltransferase E.coliで過剰発現、生成し、His-tagしたCpz31が、caprazamycin aglyconesにdTDP-L-rhamnoseを付着させることを確認している。 ACC Q76KZ6 NITE Vicen_00040 PmId PMID 15112997: Cloning, sequencing, and functional analysis of the biosynthetic gene cluster of macrolactam antibiotic vicenistatin in Streptomyces halstedii. (Chem Biol. , 2004) PMID 17388594: Substrate flexibility of vicenisaminyltransferase VinC involved in the biosynthesis of vicenistatin. (J Am Chem Soc. , 2007) Curator's comment: [PMID: 15112997] vicenistatin生合成gene clusterの同定論文。 VinC (419aa) : glycosyltransferase 合成されたvicenisamineをaglyconにtransferするglycosyltransferase。 In vitroでE.coliで強制発現したVinCはaglyconにvicenisamineを添加できることが示されている。 --- [PMID: 17388594] 同じ著者ら
- slgZ (Strply_00150, FN433113 18302-19282, +): putative 3-methyl-asparagine synthetase. 3.4 other modification
  PMID 19875077: Deciphering biosynthesis of the RNA polymerase inhibitor streptolydigin and generation of glycosylated derivatives. (Chem Biol. , 2009) PMID 21398531: Biosynthesis of the RNA polymerase inhibitor streptolydigin in Streptomyces lydicus: tailoring modification of 3-methyl-aspartate. (J Bacteriol. , 2011) Curator's comment: [PMID:19875077] streptolydigin生合成gene clusterの報告。 上流ORFの挿入変異株の解析より、本ORFはstreptolydigin生産に関与する領域(PKS-NRPS system)に含まれることが示されている。 SlgZは、archaeal asparaginyl-tRNA synthetase-like enzymesと相同性あり。asparaginyl-tRNA synthetasesの触媒中心を保存しているが、N末端のanticodon-binding siteは持っていない。3-methylaspartateのamidationにより3-methylasparagineを産生に関与するかもしれないと推察している。 [PMID:21395831] tailoring modificationに関与するslgZの欠損株作製。mutant株へのslgZの挿入でstreptolydigin生合成能が回復したことをみている。また、slgZ過剰発現株ではstreptolydigin生合成能が増加したことを確認している。 さらに、slgZの欠損株はstreptolydigine Bを合成したことより、streptolydigin NRPS complexの基質は3-metyl-aspartateの代わりにglutamateを利用していると推測される。 SlgZがaminotransferaseとして機能していると示唆しており、SlgZはasparaginyl-tRNA synthetaseではなく、3-methyl-asparagine synthetaseであると提案している。
- slgE3 (Strply_00160, FN433113 19279-20601, +): putative glutamate synthase. 2.1 modification addition of extender units
  PMID 19875077: Deciphering biosynthesis of the RNA polymerase inhibitor streptolydigin and generation of glycosylated derivatives. (Chem Biol. , 2009) PMID 21665968: Amino acid precursor supply in the biosynthesis of the RNA polymerase inhibitor streptolydigin by Streptomyces lydicus. (J Bacteriol. , 2011) Curator's comment: [PMID:19875077] streptolydigin生合成gene clusterの報告。 上流ORFの挿入変異株の解析より、本ORFはstreptolydigin生産に関与する領域に含まれることが示されている。 SlgE1, SlgE2, SlgE3は、NRPSの基質であるbeta-methylaspartic acidの生合成に関与すると考えられ、SlgE3は、一次代謝で誘導された2-oxoglutarateとglutamineからglutamic acidを特異的に供給していると示唆。SlgE3の酵素学的な実験はされていない。 [PMID:21665968] SlgE3はglutamine と2-oxoglutarateからglutamateの生合成を行うferredoxin-dependent glutamatesynthase。 slgE3 不活性化株、slgE3過剰発現株を作製し、glutamic acidの供給による抗生物質生産にferredoxin-dependent glutamatesynthase SlgE3は関与すると示した。不活性化株へのslgE3の導入で合成能が回復した事を見ている。 また、slgE3 delete株において生存率にslgE3の欠如が影響しなかったことから、SlgE3の他にchromosome中に存在する3つのhousekeeping glutamatesynthase genesが一次代謝に関与していると示唆した。
- slgN1 (Strply_00170, FN433113 20598-22301, +): non-ribosomal peptide synthetase adenylation domain protein. 3-methylaspartate; 1.2 NRPS
  modules and substrates: 8
  domain order (lower case is inactive): A
  PMID 19875077: Deciphering biosynthesis of the RNA polymerase inhibitor streptolydigin and generation of glycosylated derivatives. (Chem Biol. , 2009) PMID 22569159: Novel compounds produced by Streptomyces lydicus NRRL 2433 engineered mutants altered in the biosynthesis of streptolydigin. (J Antibiot (Tokyo). , 2012) PMID 23192349: Structural basis of the interaction of MbtH-like proteins, putative regulators of nonribosomal peptide biosynthesis, with adenylating enzymes. (J Biol Chem. , 2013) Curator's comment: [PMID:19875077] streptolydigin生合成gene clusterの報告。 slgN1: NRPS domain A 本ORF上流の挿入変異株の解析より、本ORFはstreptolydigin生産に関与する領域であることが示されている。 SlgN1自体の機能実験は無い。 クラスター内、NRPSと予測されるORFは2つ(SlgN1,SlgN2)。 SlgN1は大半を保存しているが基質結合ポケットに関与するモチーフが欠けており、SlgN2は大半のmotifが欠けている。 SlgN1とSlgN2ですべてのmotifが揃うことから、両者の共同作用によりbeta-methylaspartic acidの導入を行っていると考えている。 [PMID:22569159] SlgN1, SlgN2 ,SlgL欠損株作製、どの株からもstreptolydiginの生産はみられなかった。 欠損株への各遺伝子導入によるstreptoludigin生合成のrestoreも確認している。 また、中間体や誘導体の構造から、SlgN1, SlgN2, SlgLはstreptolydigin生合成に関与する遺伝子であるとしている。 SlgN1,SlgN2,SlgLでA domainの構成モチーフが揃うことから、これら3つのORFが複合体を形成しNRPSへの基質(beta-methylaspartic acid)の導入を行っていると予想している。 [PMID:23192349] MbtH-like domainとadenylation domain間の相互作用の解析。 E. coliにてSlgN1を発現・精製。アミノ酸に対するSlgN1活性を見ている。glutamine, glutamic acid, aspartic acid, asparagine, 3-methylaspartic acidに対して活性を示すがvalineに対して活性を示さないことから、valineはstreptolydiginの基質ではないことを証明した。 また、mutation実験(S23Y, A433E, A428Y)でアデニル化活性を見ている。cloY導入による相補実験を行っている。A433EはSlgN1の活性を失い、相補もされなかった。S23Y,A428Yの